# [Arg16]chicken secretin
Type: peptide

Targets:
- PAC1 receptor [Adcyap1r1] (agonist; pIC50 4.7; rat; PMID 9437714)
- PAC1 receptor [ADCYAP1R1] (agonist, full agonist; human)
- secretin receptor [Sctr] (agonist; pIC50 7.7; rat; PMID 9437714)
- VPAC1 receptor [Vipr1] (agonist; pIC50 9.0; rat; PMID 9437714)
- VPAC1 receptor [VIPR1] (agonist; pIC50 7.2; human; PMID 9437714)
- VPAC2 receptor [Vipr2] (agonist; pIC50 5.0; rat; PMID 9437714)
- VPAC2 receptor [VIPR2] (agonist; pIC50 5.3; human; PMID 9437714)